tRNA methylation by METTL8 and regulation by tRNA dimethylallyltransferase activity of TRIT1 (Human)
GO-CAM causal activity model. Organism: Homo sapiens.

Steps, upstream to downstream:
1. tRNA (cytidine-N3)-methyltransferase activity, enabled by METTL8 [direct assay: PMID 34774131]
   input: tRNA(Thr) [PMID 34774131]
   occurs in: mitochondrion [PMID 34774131]
   part of: mitochondrial tRNA modification [PMID 34774131]
   indirectly positively regulates (+) step 2 (TRIT1 tRNA dimethylallyltransferase activity) [direct assay: PMID 34774131]

2. tRNA dimethylallyltransferase activity, enabled by TRIT1 [direct assay: PMID 24901367, PMID 34774131]
   input: tRNA(Ser) [PMID 24901367, PMID 34774131]
   occurs in: mitochondrion [PMID 24901367]
   part of: mitochondrial tRNA modification [PMID 24901367, PMID 34774131]
   indirectly positively regulates (+) step 3 (METTL8 tRNA (cytidine-N3)-methyltransferase activity) [direct assay: PMID 34774131]

3. tRNA (cytidine-N3)-methyltransferase activity, enabled by METTL8 [direct assay: PMID 34774131]
   input: tRNA(Ser) [PMID 34774131]
   occurs in: mitochondrion [PMID 34774131]
   part of: mitochondrial tRNA modification [PMID 34774131]

Gene products: METTL8, TRIT1